Vcl (MGI:MGI:98927)
GO-CAM causal activity model. Organism: Mus musculus.

Annotated activities:
- Vcl acts causally upstream of or within axon extension (occurs in hippocampal neuron) [PMID 24623780]
- Vcl acts causally upstream of or within cell adhesion [PMID 12473693]
- Vcl acts causally upstream of or within lamellipodium assembly [PMID 12473693]
- Vcl acts causally upstream of or within regulation of cell migration [PMID 12473693]
- Vcl has protein binding; input Ston1 [PMID 26437238]
- Vcl has protein binding; input Rabl2; occurs in testis [PMID 23055941]
Other statements:
- Vcl (located in actin cytoskeleton) [PMID 21048959]
- Vcl (located in adherens junction (part of cell of skeletal muscle)) [PMID 12203715]
- Vcl (located in cell-cell junction) [PMID 22984613]
- Vcl (located in costamere (part of cell of skeletal muscle)) [PMID 15128702]
- Vcl (located in costamere) [GO_REF:0000008]
- Vcl (located in fascia adherens (part of cardiac muscle cell; part of left ventricle cardiac muscle)) [PMID 16481394]
- Vcl (located in fascia adherens) [PMID 11732910]
- Vcl (located in focal adhesion) [PMID 12711699]
- Vcl (located in focal adhesion) [PMID 29162887]
- Vcl (located in plasma membrane (part of cardiac muscle cell; part of left ventricle cardiac muscle)) [PMID 16481394]
- Vcl (located in podosome (part of fibroblast)) [PMID 17893324]
- Vcl (located in podosome ring) [PMID 27505886]